# SHMT2
Type: protein
Organism: Homo sapiens
Identifier: P34897
Protein name: Serine hydroxymethyltransferase, mitochondrial

Targets:
SHMT2 up-regulates the quantity of (6R)-5,10-methylenetetrahydrofolate(2-) (small molecule) by chemical modification. PMID 32439610
SHMT2 up-regulates the quantity of glycine (small molecule) by chemical modification. PMID 32439610